Regulon: HutC regulon
Organism: Silicibacter TM1040
Source: RegPrecise 3
Regulator type: Transcription factor
Regulation mode: repressor
Size: 6 genes in 3 operons
Method: comparative genomics reconstruction; positions are relative to the first gene's start codon
Biological process: Histidine utilization
Effector: cis-Urocanic acid
Regulator family: GntR/Others
Regulator locus tag: TM1040_3001, TM1040_3642
Regulog: HutC - Rhodobacterales

Regulated operons:
- hutI-hutH-hutG-hutU. Site: CTTATGTATAGACATAAC at -67 (score 5.2). Genes: hutI (TM1040_3004): Imidazolonepropionase (EC 3.5.2.7); hutH (TM1040_3005): Histidine ammonia-lyase (EC 4.3.1.3); hutG (TM1040_3006): N-formylglutamate deformylase (EC 3.5.1.68); hutU (TM1040_3007): Urocanate hydratase (EC 4.2.1.49).
- hutC. Site: AATATGTAGGTACATATT at -119 (score 5.3). Genes: hutC (TM1040_3642): Histidine utilization repressor, GntR family.
- hutF. Site: GTTATGTCTATACATAAG at -26 (score 5.2). Genes: hutF (TM1040_3003): Formiminoglutamic iminohydrolase (EC 3.5.3.13).
